Transcriptional regulation of CCR5
Mechanisms of transcriptional regulation of CCR5, which is the co-receptor for R5-tropic HIV and is also involved in other disease processes. Lingyun Wang, et al. Biochem J. 2026 Feb;54(Pt 1). PMC12905492, F2

(A) Schematic of genetic and epigenetic regulation; (B) Transcription factors that could affect CCR5 gene expression; (C) Signal transduction involved in CCR5 gene expression. TF denotes transcription factor. Relay denotes intermediate genes that directly or indirectly affect the signaling pathway and result in modulating CCR5 expression

Text mining of the figure suggests these Homo sapiens genes: TF, CCR5, KLF2, YY1, EGF
